SEED subsystem: Na+ translocating decarboxylases and related biotin-dependent enzymes

Functional roles, each with the reactions it catalyses.

Biotin carboxyl carrier protein of oxaloacetate decarboxylase
  Oxaloacetate + H+ => CO2 + Pyruvate (rxn00162)
Oxaloacetate decarboxylase alpha chain (EC 4.1.1.3)
  Oxaloacetate + H+ => CO2 + Pyruvate (rxn00162)
Oxaloacetate decarboxylase beta chain (EC 4.1.1.3)
  Oxaloacetate + H+ => CO2 + Pyruvate (rxn00162)
Oxaloacetate decarboxylase gamma chain (EC 4.1.1.3)
  Oxaloacetate + H+ => CO2 + Pyruvate (rxn00162)
Biotin carboxyl carrier protein
  ATP + Acetyl-CoA + H2CO3 <=> ADP + Phosphate + H+ + Malonyl-CoA (rxn00533)
Methylmalonyl-CoA decarboxylase, alpha chain (EC 4.1.1.41)
  H+ + D-methylmalonyl-CoA => CO2 + Propionyl-CoA (rxn00672)
Methylmalonyl-CoA decarboxylase, beta chain (EC 4.1.1.41)
  H+ + D-methylmalonyl-CoA => CO2 + Propionyl-CoA (rxn00672)
Acetyl-coenzyme A carboxyl transferase alpha chain (EC 6.4.1.2)
  Acetyl-CoA + Carboxybiotin-carboxyl-carrier protein <=> Malonyl-CoA + Holo-[carboxylase] (rxn06673)
Acetyl-coenzyme A carboxyl transferase beta chain (EC 6.4.1.2)
  Acetyl-CoA + Carboxybiotin-carboxyl-carrier protein <=> Malonyl-CoA + Holo-[carboxylase] (rxn06673)

Class: Respiration > Sodium Ion-Coupled Energetics